MNXR189790: 1-phosphatidyl-1D-myo-inositol-3,4,5-trisphosphate 5-phosphohydrolase

Reaction: Phosphatidylinositol-3,4,5-trisphosphate (MNXM1105915) + H2O (WATER) = 1-Phosphatidyl-1D-myo-inositol 3,4-bisphosphate (MNXM1106034) + 2 H(+) (MNXM1) + phosphate (MNXM9)
Mass and charge balanced.
Compounds:
- Phosphatidylinositol-3,4,5-trisphosphate (MNXM1105915; keggC:C05981), C11H20O22P4*2, charge 0, SMILES [*]C(=O)OC[C@H](COP(=O)(O)O[C@H]1[C@H](O)[C@@H](OP(=O)(O)O)[C@H](OP(=O)(O)O)[C@@H](OP(=O)(O)O)[C@H]1O)OC([*])=O
- H2O (WATER; mnx:WATER), H2O, charge 0, SMILES [H]O[H]
- 1-Phosphatidyl-1D-myo-inositol 3,4-bisphosphate (MNXM1106034; keggC:C11554), C11H19O19P3*2, charge 0, SMILES [*]C(=O)OC[C@H](COP(=O)(O)O[C@H]1[C@H](O)[C@@H](O)[C@H](OP(=O)(O)O)[C@@H](OP(=O)(O)O)[C@H]1O)OC([*])=O
- H(+) (MNXM1; mnx:PROTON), H, charge 1, SMILES [H+]
- phosphate (MNXM9; chebi:43474), HO4P, charge -2, SMILES [H]OP(=O)([O-])[O-]
EC numbers: 3.1.3.36 (phosphoinositide 5-phosphatase); 3.1.3.86 (phosphatidylinositol-3,4,5-trisphosphate 5-phosphatase)

The same reaction in each source database:
- KEGG R09827 (1-phosphatidyl-1D-myo-inositol-3,4,5-trisphosphate 5-phosphohydrolase): Phosphatidylinositol-3,4,5-trisphosphate + H2O <=> 1-Phosphatidyl-1D-myo-inositol 3,4-bisphosphate + Orthophosphate
